SynGO synapse annotation of Npy5r
Organism: Mus musculus
Type: Gene Ontology causal activity model
Rationale: Figure 3D: Cerebellar neurons were double-stained with antibodies for NPY5R and vesicular glutamate transporter (vGlut) or vesicular GABA transporter (VGAT). NPY5R immunoreaction colocalised VGAT indicating and did not colocalise with Vglut indicating that it is part of the presynapse in inhibitory neurons of the cerebellum. Figure 3E: Histogram quantifies colocalisation of NPY5R with vGAT and vGlut presynaptic markers. Note on the antibody used: The paper comments on the specificity and cross-reactivity of NPY5R antibody used in the study. Figure 3B and 3C2: The specificity of an NPY5R antibody on INS-1 cells was tested by transiently cotransfecting GFP and NPY1R, NPY2R, or NPY5R cDNAs. The NPY5R antibody specifically stained for NPY5R. Figure 3, D3: No staining was observed when the primary or secondary antibodies were omitted.. Experimental description: Cerebellar slices were prepared from 3-wk-old C57BL/6J mice as previously described (Liu and Cull-Candy 2000). Immunostaining of cerebellar cultured neurons was performed largely as described previously (Ramamoorthy et al. 2011)
Gene products: Npy5r

Annotated activities:
1. activity of Npy5r [cell-based assay, immunodetection assay, wide-field fluorescence microscopy: PMID 22190627]
   occurs in: presynapse (part of GABA-ergic synapse (part of cerebellum)) [PMID 22190627]